Pathway figure: Interplays between various posttranslational modifications
Paper: Posttranslational modifications of NF-κB: another layer of regulation for NF-κB signaling pathway. Bo Huang, et al. Cell Signal. ;22(9):1282-1290. PMC2893268, Fig. 2

Caption: Interplays between various posttranslational modifications. Schematic models for the interplays between different modifications. (A) Phosphorylation enhances the acetylation of RelA. Stimulus-coupled phosphorylation of S276 or S536 leads to more effective recruitment of p300 and displacement of HDACs (1), which in turn mediates the acetylation of K310 (2). Phosphorylated and acetylated forms of RelA can transcribe NF-κB-dependent genes (3). (B) Acetylation of K310 inhibits RelA methylation at K314 and K315. p300-mediated acetylation of K310 inhibits the binding of Set9 to RelA, thereby impairing the Set9-mediated methylation of K314 and K315 (1). Deacetylation of RelA by SIRT1 (2) facilitates the recruitment of Set9 to RelA and consequently leads to the methylation of K314 and K315 (3) and the termination of NF-κB activation (4). (C) Phosphorylation of S468 stimulates the ubiquitination of RelA. IKKs-mediated phosphorylation of S468 (1) facilitates the binding of the COMMD1-containing ECS E3 ligase complex for the ubiquitination (2) and subsequent degradation and termination of NF-κB (3). (D) Methylation of RelA triggers the ubiquitination and degradation of NF-κB. Set9-mediated methylation of K314 and K315 (1) might create a docking site for the recruitment of an unknown E3 ligase for the ubiquitination (2) and subsequent degradation and termination of NF-κB (3).
